Oxidoreductase NAD-binding domain-containing protein 1 (gene OXNAD1, UniProt Q96HP4, HMDBP08282, locus 3p25-p24)

Organism: Homo sapiens
EC: 1.-.-.-
General function: Involved in oxidoreductase activity
Domains: NAD_binding_1 (PF00175)

Associated metabolites:
FAD

Gene Ontology:
Function: catalytic activity; oxidoreductase activity
Process: oxidation reduction; metabolic process

References:
PMID 15489334